Resveratrol (part 32 of 38)
Homo sapiens, Comparative Toxicogenomics Database, MeSH D000077185

- [Plant Extracts co-treated with Resveratrol] results in increased expression of ZNF451 mRNA (PMID 23557933)
- [Plant Extracts co-treated with Resveratrol] results in decreased expression of ZNF454 mRNA (PMID 23557933)
- [Plant Extracts co-treated with Resveratrol] results in increased expression of ZNF461 mRNA (PMID 23557933)
- [Coumestrol co-treated with Resveratrol] results in decreased expression of ZNF467 mRNA (PMID 19167446)
- [Plant Extracts co-treated with Resveratrol] results in decreased expression of ZNF469 mRNA (PMID 23557933)
- [Plant Extracts co-treated with Resveratrol] results in decreased expression of ZNF479 mRNA (PMID 23557933)
- [Plant Extracts co-treated with Resveratrol] results in increased expression of ZNF479 mRNA (PMID 23557933)
- [Plant Extracts co-treated with Resveratrol] results in increased expression of ZNF484 mRNA (PMID 23557933)
- [Plant Extracts co-treated with Resveratrol] results in decreased expression of ZNF488 mRNA (PMID 23557933)
- [Plant Extracts co-treated with Resveratrol] results in decreased expression of ZNF497 mRNA (PMID 23557933)
- [Plant Extracts co-treated with Resveratrol] results in increased expression of ZNF511 mRNA (PMID 23557933)
- [Plant Extracts co-treated with Resveratrol] results in decreased expression of ZNF524 mRNA (PMID 23557933)
- [Plant Extracts co-treated with Resveratrol] results in decreased expression of ZNF541 mRNA (PMID 23557933)
- [Plant Extracts co-treated with Resveratrol] results in increased expression of ZNF543 mRNA (PMID 23557933)
- [Plant Extracts co-treated with Resveratrol] results in increased expression of ZNF549 mRNA (PMID 23557933)
- [Plant Extracts co-treated with Resveratrol] results in increased expression of ZNF550 mRNA (PMID 23557933)
- [Plant Extracts co-treated with Resveratrol] results in increased expression of ZNF552 mRNA (PMID 23557933)
- [Plant Extracts co-treated with Resveratrol] results in increased expression of ZNF557 mRNA (PMID 23557933)
- [Plant Extracts co-treated with Resveratrol] results in increased expression of ZNF558 mRNA (PMID 23557933)
- [Plant Extracts co-treated with Resveratrol] results in increased expression of ZNF562 mRNA (PMID 23557933)
- [Plant Extracts co-treated with Resveratrol] results in decreased expression of ZNF574 mRNA (PMID 23557933)
- [Plant Extracts co-treated with Resveratrol] results in decreased expression of ZNF575 mRNA (PMID 23557933)
- [Plant Extracts co-treated with Resveratrol] results in decreased expression of ZNF576 mRNA (PMID 23557933)
- [Plant Extracts co-treated with Resveratrol] results in increased expression of ZNF577 mRNA (PMID 23557933)
- [Plant Extracts co-treated with Resveratrol] results in decreased expression of ZNF579 mRNA (PMID 23557933)
- [Plant Extracts co-treated with Resveratrol] results in decreased expression of ZNF580 mRNA (PMID 23557933)
- [Plant Extracts co-treated with Resveratrol] results in increased expression of ZNF585B mRNA (PMID 23557933)
- [Plant Extracts co-treated with Resveratrol] results in increased expression of ZNF587 mRNA (PMID 23557933)
- [Plant Extracts co-treated with Resveratrol] results in decreased expression of ZNF608 mRNA (PMID 23557933)
- [Plant Extracts co-treated with Resveratrol] results in increased expression of ZNF611 mRNA (PMID 23557933)
- [Plant Extracts co-treated with Resveratrol] results in increased expression of ZNF615 mRNA (PMID 23557933)
- [Plant Extracts co-treated with Resveratrol] results in increased expression of ZNF616 mRNA (PMID 23557933)
- [Plant Extracts co-treated with Resveratrol] results in increased expression of ZNF622 mRNA (PMID 23557933)
- [Plant Extracts co-treated with Resveratrol] results in increased expression of ZNF623 mRNA (PMID 23557933)
- [Plant Extracts co-treated with Resveratrol] results in increased expression of ZNF626 mRNA (PMID 23557933)
- [Plant Extracts co-treated with Resveratrol] results in decreased expression of ZNF628 mRNA (PMID 23557933)
- [Plant Extracts co-treated with Resveratrol] results in increased expression of ZNF638 mRNA (PMID 23557933)
- [Plant Extracts co-treated with Resveratrol] results in increased expression of ZNF649 mRNA (PMID 23557933)
- [Plant Extracts co-treated with Resveratrol] results in increased expression of ZNF655 mRNA (PMID 23557933)
- [Plant Extracts co-treated with Resveratrol] results in increased expression of ZNF658 mRNA (PMID 23557933)
- [Plant Extracts co-treated with Resveratrol] results in increased expression of ZNF66 mRNA (PMID 23557933)
- [Plant Extracts co-treated with Resveratrol] results in increased expression of ZNF670 mRNA (PMID 23557933)
- [Plant Extracts co-treated with Resveratrol] results in increased expression of ZNF671 mRNA (PMID 23557933)
- [Plant Extracts co-treated with Resveratrol] results in increased expression of ZNF678 mRNA (PMID 23557933)
- [Plant Extracts co-treated with Resveratrol] results in increased expression of ZNF684 mRNA (PMID 23557933)
- [Plant Extracts co-treated with Resveratrol] results in decreased expression of ZNF697 mRNA (PMID 23557933)
- [Plant Extracts co-treated with Resveratrol] results in increased expression of ZNF699 mRNA (PMID 23557933)
- [Plant Extracts co-treated with Resveratrol] results in increased expression of ZNF7 mRNA (PMID 23557933)
- [Coumestrol co-treated with Resveratrol] results in increased expression of ZNF703 mRNA (PMID 19167446)
- [Plant Extracts co-treated with Resveratrol] results in decreased expression of ZNF704 mRNA (PMID 23557933)
- [Plant Extracts co-treated with Resveratrol] results in increased expression of ZNF706 mRNA (PMID 23557933)
- [Plant Extracts co-treated with Resveratrol] results in increased expression of ZNF740 mRNA (PMID 23557933)
- [Plant Extracts co-treated with Resveratrol] results in decreased expression of ZNF747 mRNA (PMID 23557933)
- [Plant Extracts co-treated with Resveratrol] results in increased expression of ZNF75D mRNA (PMID 23557933)
- [Plant Extracts co-treated with Resveratrol] results in increased expression of ZNF761 mRNA (PMID 23557933)
- [Plant Extracts co-treated with Resveratrol] results in increased expression of ZNF763 mRNA (PMID 23557933)
- [Plant Extracts co-treated with Resveratrol] results in decreased expression of ZNF770 mRNA (PMID 23557933)
- [Plant Extracts co-treated with Resveratrol] results in increased expression of ZNF770 mRNA (PMID 23557933)
- [Plant Extracts co-treated with Resveratrol] results in decreased expression of ZNF771 mRNA (PMID 23557933)
- [Plant Extracts co-treated with Resveratrol] results in decreased expression of ZNF775 mRNA (PMID 23557933)
- [Plant Extracts co-treated with Resveratrol] results in increased expression of ZNF776 mRNA (PMID 23557933)
- [Plant Extracts co-treated with Resveratrol] results in increased expression of ZNF780A mRNA (PMID 23557933)
- [Plant Extracts co-treated with Resveratrol] results in increased expression of ZNF780B mRNA (PMID 23557933)
- [Plant Extracts co-treated with Resveratrol] results in increased expression of ZNF79 mRNA (PMID 23557933)
- [Plant Extracts co-treated with Resveratrol] results in increased expression of ZNF791 mRNA (PMID 23557933)
- [Plant Extracts co-treated with Resveratrol] results in increased expression of ZNF81 mRNA (PMID 23557933)
- [Plant Extracts co-treated with Resveratrol] results in increased expression of ZNF813 mRNA (PMID 23557933)
- [Plant Extracts co-treated with Resveratrol] results in increased expression of ZNF816 mRNA (PMID 23557933)
- [Plant Extracts co-treated with Resveratrol] results in increased expression of ZNF83 mRNA (PMID 23557933)
- [Plant Extracts co-treated with Resveratrol] results in decreased expression of ZNF835 mRNA (PMID 23557933)
- [Coumestrol co-treated with Resveratrol] results in decreased expression of ZNF84 mRNA (PMID 19167446)
- [Plant Extracts co-treated with Resveratrol] results in increased expression of ZNF841 mRNA (PMID 23557933)
- [Plant Extracts co-treated with Resveratrol] results in decreased expression of ZNF843 mRNA (PMID 23557933)
- [Plant Extracts co-treated with Resveratrol] results in increased expression of ZNF846 mRNA (PMID 23557933)
- [Plant Extracts co-treated with Resveratrol] results in increased expression of ZNF85 mRNA (PMID 23557933)
- [Plant Extracts co-treated with Resveratrol] results in increased expression of ZNF93 mRNA (PMID 23557933)
- [Plant Extracts co-treated with Resveratrol] results in increased expression of ZNG1A mRNA (PMID 23557933)
- [Plant Extracts co-treated with Resveratrol] results in increased expression of ZNG1C mRNA (PMID 23557933)
- [Plant Extracts co-treated with Resveratrol] results in increased expression of ZNG1E mRNA (PMID 23557933)
- [Lipopolysaccharides co-treated with Resveratrol] results in decreased expression of ZNRF2 mRNA (PMID 26667767)
- [Plant Extracts co-treated with Resveratrol] results in decreased expression of ZNRF4 mRNA (PMID 23557933)
- [Plant Extracts co-treated with Resveratrol] results in decreased expression of ZP4 mRNA (PMID 23557933)
- [Plant Extracts co-treated with Resveratrol] results in decreased expression of ZPBP2 mRNA (PMID 23557933)
- [Plant Extracts co-treated with Resveratrol] results in decreased expression of ZPLD1 mRNA (PMID 23557933)
- [Plant Extracts co-treated with Resveratrol] results in increased expression of ZPR1 mRNA (PMID 23557933)
- [Plant Extracts co-treated with Resveratrol] results in increased expression of ZRANB3 mRNA (PMID 23557933)
- [Plant Extracts co-treated with Resveratrol] results in decreased expression of ZSCAN10 mRNA (PMID 23557933)
- [Plant Extracts co-treated with Resveratrol] results in increased expression of ZSCAN12 mRNA (PMID 23557933)
- [Coumestrol co-treated with Resveratrol] results in decreased expression of ZSWIM8 mRNA (PMID 19167446)
- [Plant Extracts co-treated with Resveratrol] results in decreased expression of ZSWIM8 mRNA (PMID 23557933)
- [Plant Extracts co-treated with Resveratrol] results in increased expression of ZUP1 mRNA (PMID 23557933)
- [Coumestrol co-treated with Resveratrol] results in increased expression of ZWILCH mRNA (PMID 19167446)
- [Coumestrol co-treated with Resveratrol] results in increased expression of ZWINT mRNA (PMID 19167446)
- [Plant Extracts co-treated with Resveratrol] results in increased expression of ZYG11B mRNA (PMID 23557933)
- [Plant Extracts co-treated with Resveratrol] results in decreased expression of ZYX mRNA (PMID 23557933)

Effects on cell and tissue processes:
- Resveratrol affects activation of cysteine-type endopeptidase activity involved in apoptotic process, in Caco-2 Cells (PMID 23536519)
- Resveratrol affects activation of cysteine-type endopeptidase activity involved in apoptotic process, in HCT116 Cells (PMID 23536519)
- 2-(4-morpholinyl)-8-phenyl-4H-1-benzopyran-4-one promotes the reaction [Resveratrol results in decreased activation of protein kinase B activity], in Sebaceous Glands, Epithelial Cells, Cell Line, Transformed (PMID 25672876)
- [Resveratrol affects cellular response to UV-B] which results in increased activation of protein kinase B activity, in HaCaT Cells (PMID 36063024)
- Resveratrol inhibits the reaction [Etoposide results in increased activation of protein kinase B activity], in Lung, Cell Line, Tumor (PMID 26046675)
- Resveratrol inhibits the reaction [IRS2 gene mutant form inhibits the reaction [INS protein results in increased activation of protein kinase B activity]], in Liver (PMID 25808216)
- Resveratrol inhibits the reaction [IRS2 gene mutant form inhibits the reaction [INS protein results in increased activation of protein kinase B activity]], in Muscle, Skeletal (PMID 25808216)
- Resveratrol inhibits the reaction [Particulate Matter results in increased activation of protein kinase B activity], in Synovial Membrane, Fibroblasts, Cells, Cultured (PMID 28495310)
- Resveratrol inhibits the reaction [Streptozocin inhibits the reaction [INS protein results in increased activation of protein kinase B activity]], in Muscle, Skeletal (PMID 25808216)
- Resveratrol promotes the reaction [Erlotinib Hydrochloride results in decreased activation of protein kinase B activity], in Lung, Cell Line, Tumor (PMID 25895606)
- Resveratrol promotes the reaction [INS protein results in increased activation of protein kinase B activity], in Muscle, Skeletal (PMID 25394648)
- Resveratrol results in decreased activation of protein kinase B activity, in Sebaceous Glands, Epithelial Cells, Cell Line, Transformed (PMID 25672876)
- Resveratrol results in decreased activation of protein kinase B activity, in Heart Atria (PMID 25394677)
- Resveratrol results in decreased activation of protein kinase B activity, in Lung, Cell Line, Tumor (PMID 26046675)
- Resveratrol results in decreased activation of protein kinase B activity, in Ovary, Cell Line, Tumor (PMID 17825886)
- Resveratrol inhibits the reaction [PRKN gene mutant form results in decreased AMP-activated protein kinase activity], in Skin, Fibroblasts, Cells, Cultured (PMID 24582596)
- Resveratrol results in increased AMP-activated protein kinase activity, in Skin, Fibroblasts, Cells, Cultured (PMID 24582596)
- Resveratrol inhibits the reaction [HIF1A protein results in increased androgen receptor signaling pathway], in Prostate, Cell Line, Tumor (PMID 25297617)
- Resveratrol results in increased apoptotic chromosome condensation, in Mammary Glands, Human, Cell Line, Tumor (PMID 27358235)
- [Panobinostat co-treated with Resveratrol] results in increased apoptotic DNA fragmentation, in U937 Cells (PMID 22923501)
- Resveratrol analog results in increased apoptotic DNA fragmentation, in U937 Cells (PMID 24044363)
- Resveratrol results in increased apoptotic DNA fragmentation, in U937 Cells (PMID 24044363)
- Resveratrol results in increased apoptotic DNA fragmentation, in HeLa Cells (PMID 26040106)
- [Vorinostat co-treated with Resveratrol] results in increased apoptotic DNA fragmentation, in U937 Cells (PMID 22923501)
- 2-acetylphenothiazine inhibits the reaction [Panobinostat promotes the reaction [Resveratrol results in increased apoptotic process]], in U937 Cells (PMID 22923501)
- 2-acetylphenothiazine inhibits the reaction [Vorinostat promotes the reaction [Resveratrol results in increased apoptotic process]], in U937 Cells (PMID 22923501)
- Acetylcysteine inhibits the reaction [Arsenic Trioxide promotes the reaction [Resveratrol results in increased apoptotic process]], in Lung, Cell Line, Tumor (PMID 26772155)
- Acetylcysteine inhibits the reaction [Resveratrol promotes the reaction [Arsenic Trioxide results in increased apoptotic process]], in Lung, Cell Line, Tumor (PMID 26772155)
- Acetylcysteine inhibits the reaction [Resveratrol promotes the reaction [Temozolomide results in increased apoptotic process]], in Brain, Cell Line, Tumor (PMID 22530672)
- Acetylcysteine inhibits the reaction [Resveratrol results in increased apoptotic process], in Lung, Cell Line, Tumor (PMID 26772155)
- AKT activator SC79 inhibits the reaction [Resveratrol results in increased apoptotic process], in Tongue, Cell Line, Tumor (PMID 32621571)
- anlotinib inhibits the reaction [Resveratrol results in increased apoptotic process], in Tongue, Cell Line, Tumor (PMID 32621571)
- Arsenic Trioxide promotes the reaction [Resveratrol results in increased apoptotic process], in Lung, Cell Line, Tumor (PMID 26772155)
- ATG7 mutant form promotes the reaction [Resveratrol results in increased apoptotic process], in Nasopharynx, Tumor Cells, Cultured (PMID 24264887)
- bafilomycin A1 promotes the reaction [Resveratrol results in increased apoptotic process], in Nasopharynx, Tumor Cells, Cultured (PMID 24264887)
- benzoylcarbonyl-aspartyl-glutamyl-valyl-aspartyl-fluoromethyl ketone inhibits the reaction [Resveratrol results in increased apoptotic process], in Nasopharynx, Tumor Cells, Cultured (PMID 24264887)
- benzyloxycarbonyl-leucyl-glutamyl-histidyl-aspartic acid fluoromethyl ketone inhibits the reaction [Resveratrol results in increased apoptotic process], in Nasopharynx, Tumor Cells, Cultured (PMID 24264887)
- benzyloxycarbonyl-valyl-alanyl-aspartic acid inhibits the reaction [MCL1 protein affects the reaction [[Resveratrol co-treated with Clofarabine] results in increased apoptotic process]], in Lung, Cell Line, Tumor (PMID 24924397)
- benzyloxycarbonyl-valyl-alanyl-aspartic acid inhibits the reaction [[Resveratrol co-treated with Clofarabine] affects apoptotic process], in Epithelial Cells, Cell Line, Transformed (PMID 24924397)
- benzyloxycarbonyl-valyl-alanyl-aspartic acid inhibits the reaction [[Resveratrol co-treated with Clofarabine] results in increased apoptotic process], in Lung, Cell Line, Tumor (PMID 24924397)
- CASP12 mutant form inhibits the reaction [Resveratrol results in increased apoptotic process], in Nasopharynx, Tumor Cells, Cultured (PMID 24264887)
- CBX7 protein inhibits the reaction [Resveratrol results in increased apoptotic process], in Tongue, Cell Line, Tumor (PMID 32621571)
- [Clofarabine co-treated with Resveratrol] promotes the reaction [MCL1 protein affects the reaction [BCL2L1 protein affects apoptotic process]], in Lung, Cell Line, Tumor (PMID 25408576)
- [Clofarabine co-treated with Resveratrol] results in increased apoptotic process, in Lung, Cell Line, Tumor (PMID 25408576)
- dorsomorphin inhibits the reaction [Resveratrol inhibits the reaction [Rotenone results in increased apoptotic process]], in Neurons, Cell Line, Tumor (PMID 21778691)
- Fluorouracil promotes the reaction [Resveratrol results in increased apoptotic process], in HCT116 Cells (PMID 26310874)
- H2AX protein promotes the reaction [Resveratrol results in increased apoptotic process], in K562 Cells (PMID 25619392)
- manganese(III)-tetrakis(4-benzoic acid)porphyrin inhibits the reaction [Panobinostat promotes the reaction [Resveratrol results in increased apoptotic process]], in U937 Cells (PMID 22923501)
- manganese(III)-tetrakis(4-benzoic acid)porphyrin inhibits the reaction [Resveratrol results in increased apoptotic process], in U937 Cells (PMID 22923501)
- manganese(III)-tetrakis(4-benzoic acid)porphyrin inhibits the reaction [Vorinostat promotes the reaction [Resveratrol results in increased apoptotic process]], in U937 Cells (PMID 22923501)
- MAT2B mutant form inhibits the reaction [Resveratrol results in increased apoptotic process], in Hepatocytes, Cell Line, Tumor (PMID 23814050)
- MAT2B protein alternative form promotes the reaction [Resveratrol results in increased apoptotic process], in Hepatocytes, Cell Line, Tumor (PMID 23814050)
- MCL1 protein affects the reaction [[Resveratrol co-treated with Clofarabine] affects apoptotic process], in Epithelial Cells, Cell Line, Transformed (PMID 24924397)
- MCL1 protein affects the reaction [[Resveratrol co-treated with Clofarabine] results in increased apoptotic process], in Lung, Cell Line, Tumor (PMID 24924397)
- MIR137 mRNA affects the reaction [Resveratrol results in increased apoptotic process], in Brain, Cell Line, Tumor (PMID 25505154)
- Panobinostat promotes the reaction [Resveratrol results in increased apoptotic process], in U937 Cells (PMID 22923501)
- [Raloxifene Hydrochloride co-treated with Resveratrol] results in increased apoptotic process, in MCF-7 Cells (PMID 29705353)
- [Raloxifene Hydrochloride co-treated with Resveratrol] results in increased apoptotic process, in Breast, Cell Line, Tumor (PMID 29705353)
- Resveratrol affects apoptotic process, in Prostate, Cell Line, Tumor (PMID 23248098)
- Resveratrol affects the reaction [Fluorouracil results in increased apoptotic process], in HCT116 Cells (PMID 18497562)
- Resveratrol analog results in increased apoptotic process, in Lung, Cell Line, Tumor (PMID 25776512)
- [Resveratrol co-treated with Clofarabine] affects apoptotic process, in Epithelial Cells, Cell Line, Transformed (PMID 24924397)
- [Resveratrol co-treated with Clofarabine] results in increased apoptotic process, in Lung, Cell Line, Tumor (PMID 24924397)
- Resveratrol inhibits the reaction [antimony trichloride results in increased apoptotic process], in Bronchi, Epithelial Cells, Cell Line (PMID 30055241)
- Resveratrol inhibits the reaction [cudraflavone B results in increased apoptotic process], in Mouth, Cell Line, Tumor (PMID 23881456)
- Resveratrol inhibits the reaction [cudraflavone B results in increased apoptotic process], in Mouth, Tumor Cells, Cultured (PMID 23881456)
- Resveratrol inhibits the reaction [Hydrogen Peroxide results in increased apoptotic process], in Human Umbilical Vein Endothelial Cells (PMID 23329528)
- Resveratrol inhibits the reaction [Hydrogen Peroxide results in increased apoptotic process], in Periodontal Ligament, Cells (PMID 19961753)
- Resveratrol inhibits the reaction [Lipopolysaccharides results in increased apoptotic process], in Lung, Epithelial Cells, Cell Line, Tumor (PMID 23363613)
- Resveratrol inhibits the reaction [[nickel chloride results in increased abundance of Nickel] which results in increased apoptotic process], in Bronchi, Epithelial Cells, Cell Line (PMID 31943712)
- Resveratrol inhibits the reaction [Rotenone results in increased apoptotic process], in Neurons, Cell Line, Tumor (PMID 21778691)
- Resveratrol inhibits the reaction [tert-Butylhydroperoxide results in increased apoptotic process], in Human Umbilical Vein Endothelial Cells (PMID 25522270)
- Resveratrol promotes the reaction [Arsenic Trioxide results in increased apoptotic process], in Lung, Cell Line, Tumor (PMID 26772155)
- Resveratrol promotes the reaction [ASPG protein results in increased apoptotic process], in Killer Cells, Natural, Cell Line, Tumor (PMID 23372833)
- Resveratrol promotes the reaction [Fluorouracil results in increased apoptotic process], in HCT116 Cells (PMID 26310874)
- Resveratrol promotes the reaction [Tamoxifen results in increased apoptotic process], in Breast, Tumor Cells, Cultured (PMID 23840623)
- Resveratrol promotes the reaction [Temozolomide results in increased apoptotic process], in Brain, Cell Line, Tumor (PMID 22530672)
- Resveratrol promotes the reaction [TP53 mutant form inhibits the reaction [Antimycin A results in increased apoptotic process]], in HCT116 Cells (PMID 24040102)
- Resveratrol results in increased apoptotic process, in HCT116 Cells (PMID 18497562, 26310874)
- Resveratrol results in increased apoptotic process, in Thyroid Gland, Cell Line, Tumor (PMID 23594881)
- Resveratrol results in increased apoptotic process, in Colon, Cell Line, Tumor (PMID 23954321)
- Resveratrol results in increased apoptotic process, in Hepatocytes, Cell Line, Tumor (PMID 23814050)
- Resveratrol results in increased apoptotic process, in Breast, Tumor Cells, Cultured (PMID 23840623)
- Resveratrol results in increased apoptotic process, in Brain, Astrocytes, Cell Line, Tumor (PMID 23989725)
- Resveratrol results in increased apoptotic process, in U937 Cells (PMID 22923501)
- Resveratrol results in increased apoptotic process, in Urinary Bladder, Cell Line, Tumor (PMID 24535223, 24587049)
- Resveratrol results in increased apoptotic process, in Hep G2 Cells (PMID 23456297)
- Resveratrol results in increased apoptotic process, in Prostate, Cell Line, Tumor (PMID 23456297)
- Resveratrol results in increased apoptotic process, in K562 Cells (PMID 24526417, 25619392)
- Resveratrol results in increased apoptotic process, in Killer Cells, Natural, Cell Line, Tumor (PMID 23372833)
- Resveratrol results in increased apoptotic process, in Dermis, Fibroblasts (PMID 24317052)
- Resveratrol results in increased apoptotic process, in Nasopharynx, Tumor Cells, Cultured (PMID 24264887)
- Resveratrol results in increased apoptotic process, in Brain, Cell Line, Tumor (PMID 22530672, 25505154, 26537190)
- Resveratrol results in increased apoptotic process, in Lung, Cell Line, Tumor (PMID 25776512, 26772155)
- Resveratrol results in increased apoptotic process, in Breast, Cell Line, Tumor (PMID 25448084, 29705353)
- Resveratrol results in increased apoptotic process, in Kidney, Cell Line, Tumor (PMID 26911335)
- Resveratrol results in increased apoptotic process, in Fibroblasts, Cell Line, Tumor (PMID 25667456)
- Resveratrol results in increased apoptotic process, in HeLa Cells (PMID 26432044, 29274324)
- Resveratrol results in increased apoptotic process, in Cervix Uteri, Cell Line, Tumor (PMID 26432044)
- Resveratrol results in increased apoptotic process, in Nasopharynx, Cell Line, Tumor (PMID 26189302)
- Resveratrol results in increased apoptotic process, in Tongue, Cell Line, Tumor (PMID 32621571)
- [[Resveratrol results in increased response to xenobiotic stimulus] which results in increased susceptibility to Fluorouracil] which results in increased apoptotic process, in HCT116 Cells (PMID 26310874)
- Sirolimus promotes the reaction [Resveratrol results in increased apoptotic process], in Breast, Cell Line, Tumor (PMID 25448084)
- Sodium Azide inhibits the reaction [Panobinostat promotes the reaction [Resveratrol results in increased apoptotic process]], in U937 Cells (PMID 22923501)
- Sodium Azide inhibits the reaction [Vorinostat promotes the reaction [Resveratrol results in increased apoptotic process]], in U937 Cells (PMID 22923501)
- Tamoxifen promotes the reaction [Resveratrol results in increased apoptotic process], in Breast, Tumor Cells, Cultured (PMID 23840623)
- TP53 affects the reaction [Resveratrol affects the reaction [Fluorouracil results in increased apoptotic process]], in HCT116 Cells (PMID 18497562)
- TP53 affects the reaction [Resveratrol results in increased apoptotic process], in HCT116 Cells (PMID 18497562)
- Vorinostat promotes the reaction [Resveratrol results in increased apoptotic process], in U937 Cells (PMID 22923501)
- Resveratrol inhibits the reaction [[alanyl-tyrosyl-prolyl-glycyl-lysyl-phenylalanine affects arachidonic acid metabolic process] which results in increased abundance of Thromboxane B2], in Blood Platelets (PMID 35288162)
- Resveratrol inhibits the reaction [[Arachidonic Acid affects arachidonic acid metabolic process] which results in increased abundance of Thromboxane B2], in Blood Platelets (PMID 35288162)
- Resveratrol inhibits the reaction [HMGB1 protein results in decreased ATP biosynthetic process], in Lung, Endothelial Cells, Cells, Cultured (PMID 25979658)
- Resveratrol inhibits the reaction [tert-Butylhydroperoxide results in decreased ATP biosynthetic process], in Human Umbilical Vein Endothelial Cells (PMID 25522270)
- Resveratrol inhibits the reaction [hydroquinone results in decreased ATP metabolic process], in Retinal Pigment Epithelium, Cells, Cultured, Mitochondria (PMID 32334435)
- 3-methyladenine inhibits the reaction [Resveratrol affects autophagic cell death], in Lung, Cell Line, Tumor (PMID 23680031)
- ATG5 protein affects the reaction [Resveratrol affects autophagic cell death], in Lung, Cell Line, Tumor (PMID 23680031)
- BECN1 protein affects the reaction [Resveratrol affects autophagic cell death], in Lung, Cell Line, Tumor (PMID 23680031)
- dorsomorphin inhibits the reaction [Resveratrol affects autophagic cell death], in Lung, Cell Line, Tumor (PMID 23680031)
- Resveratrol affects autophagic cell death, in Lung, Cell Line, Tumor (PMID 23680031)
- Resveratrol analog results in increased autophagic cell death, in Breast, Cell Line, Tumor (PMID 23273518)
- BECN1 protein affects the reaction [Resveratrol results in increased autophagosome assembly], in Neurons, Cell Line, Tumor (PMID 21778691)
- Resveratrol results in increased autophagosome assembly, in Neurons, Cell Line, Tumor (PMID 21778691)
- 3-methyladenine inhibits the reaction [[Resveratrol co-treated with TNF protein] results in increased autophagosome organization], in Human Umbilical Vein Endothelial Cells (PMID 24145604)
- Niclosamide inhibits the reaction [[Resveratrol co-treated with TNF protein] results in increased autophagosome organization], in Human Umbilical Vein Endothelial Cells (PMID 24145604)
- [Resveratrol co-treated with TNF protein] results in increased autophagosome organization, in Human Umbilical Vein Endothelial Cells (PMID 24145604)
- 3-methyladenine inhibits the reaction [Resveratrol results in increased autophagy], in Astrocytes, Cell Line, Tumor (PMID 23522185)
- 3-methyladenine inhibits the reaction [Resveratrol results in increased autophagy], in Astrocytes, Tumor Cells, Cultured (PMID 23522185)
- PRKN gene mutant form affects the reaction [Resveratrol results in increased autophagy], in Skin, Fibroblasts, Cells, Cultured (PMID 24582596)
- Resveratrol metabolite results in increased autophagy, in HT29 Cells (PMID 24089405)
- Resveratrol promotes the reaction [Temozolomide results in increased autophagy], in Astrocytes, Tumor Cells, Cultured (PMID 23522185)
- Resveratrol promotes the reaction [Temozolomide results in increased autophagy], in Astrocytes, Cell Line, Tumor (PMID 23522185)
- Resveratrol results in decreased autophagy, in MCF-7 Cells (PMID 25311616)
- Resveratrol results in increased autophagy, in HEK293 Cells (PMID 20080969)
- Resveratrol results in increased autophagy, in Prostate, Cell Line, Tumor (PMID 23248098)
- Resveratrol results in increased autophagy, in K562 Cells (PMID 24526417)
- Resveratrol results in increased autophagy, in Skin, Fibroblasts, Cells, Cultured (PMID 24582596)
- Resveratrol results in increased autophagy, in Astrocytes, Tumor Cells, Cultured (PMID 23522185)
- Resveratrol results in increased autophagy, in Astrocytes, Cell Line, Tumor (PMID 23522185)
- Resveratrol results in increased autophagy, in Nasopharynx, Tumor Cells, Cultured (PMID 24264887)
- SIRT1 mutant form inhibits the reaction [Resveratrol results in increased autophagy], in Prostate, Cell Line, Tumor (PMID 23248098)
- SQSTM1 protein affects the reaction [Resveratrol results in decreased autophagy], in MCF-7 Cells (PMID 25311616)
- [Butyric Acid co-treated with Resveratrol] results in increased beta-galactosidase activity, in Neuroglia, Cell Line, Tumor (PMID 25070040)
